# Cysteine--tRNA ligase, cytoplasmic (gene CARS, UniProt P49589, HMDBP09253, locus 11p15.5); also called SubName: Putative uncharacterized protein DKFZp686F1612, SubName: cDNA FLJ54741, highly similar to Homo sapiens cysteinyl-tRNA synthetase (CARS), transcript variant 3, mRNA, CysRS, Cysteine--tRNA ligase, Cysteinyl-tRNA synthetase

Organism: Homo sapiens
Type: enzyme
EC: 6.1.1.16
Location: Cytoplasm
General function: Involved in nucleotide binding
Domains: tRNA-synt_1e (PF01406)

## Reactions
Adenosine triphosphate + L-Cysteine + tRNA(Cys) = Adenosine monophosphate + Pyrophosphate + L-cysteinyl-tRNA(Cys) (experimental data)
Adenosine triphosphate + L-Cysteine + tRNA(Cys) = Adenosine monophosphate + Pyrophosphate + L-Cysteinyl-tRNA(Cys) (experimental data; R03650)

## Pathways
Aminoacyl-tRNA biosynthesis (map00970); Beta-mercaptolactate-cysteine disulfiduria (SMP00499); Cysteine Metabolism (SMP00013); Cystinosis, ocular nonnephropathic (SMP00722)

## Associated metabolites
Adenosine monophosphate; Pyrophosphate; Adenosine triphosphate; L-Cysteine (PMID 17139284, 17016423); Phosphate

## Gene Ontology
Biological process: cysteinyl-tRNA aminoacylation
Cellular component: cytoplasm; cytosol
Component: intracellular part; cytoplasm; cell part
Function: nucleotide binding; cysteine-trna ligase activity; aminoacyl-trna ligase activity; ligase activity, forming aminoacyl-trna and related compounds; ligase activity, forming carbon-oxygen bonds; ligase activity; binding; catalytic activity; nucleoside binding; purine nucleoside binding; adenyl nucleotide binding; adenyl ribonucleotide binding; atp binding
Molecular function: cysteine-tRNA ligase activity; tRNA binding; protein homodimerization activity; ATP binding; metal ion binding
Process: cellular macromolecule metabolic process; metabolic process; trna aminoacylation for protein translation; rna metabolic process; ncrna metabolic process; cysteinyl-trna aminoacylation; trna metabolic process; biosynthetic process; trna aminoacylation; macromolecule metabolic process; translation; cellular macromolecule biosynthetic process; macromolecule biosynthetic process

## References
PMID 15489334, PMID 15592455, PMID 19608861, PMID 18669648, PMID 19413330, PMID 12112524, PMID 20068231, PMID 7987009, PMID 11347887